Events associated with phagocytolytic activity of PMN cells

Organism: Homo sapiens
Source: Reactome R-HSA-8941413

When neutrophils engulf bacteria they enclose them in small vacuoles (phagosomes) into which superoxide is released by activated NADPH oxidase (NOX2) on the internalized neutrophil membrane. The directional nature of NOX2 activity creates a charge imbalance that must be counteracted to prevent depolarization of the membrane and the shutdown of activity (Winterbourn CC et al. 2016). Also, protons are produced in the cytosol and consumed in the external compartment (for example, the phagosome) through the dismutation of superoxide. Both situations are largely overcome by a balancing flow of protons transported by voltage-gated proton channels, primarily VSOP/HV1, which are activated in parallel with the oxidase (Demaurex N & El Chemaly A 2010; El Chemaly A et al. 2010; Petheo GL et al. 2010; Kovacs I et al. 2014; Henderson LM et al. 1987, 1988). The pH of the phagosome is regulated by these activities. In contrast to the phagosomes of macrophages, in which pH drops following particle ingestion, neutrophil phagosomes remain alkaline during the period that the oxidase is active. Until recently, their pH has been accepted to lie between 7.5 and 8. However, in a 2015 study using a probe that is more sensitive at higher pH, an average pH closer to 9 was measured in individual phagosomes (Levine AP et al. 2015).
The superoxide dismutates to hydrogen peroxide, which is used by myeloperoxidase (MPO) to generate other oxidants, including the highly microbicidal species such as hypochlorous acid (Winterbourn CC et al. 2013, 2016).
References, PMID: 22881869, 20693294, 2848506, 21124855, 2825632, 25885273, 27050287, 20026664

Part of: ROS and RNS production in phagocytes

Steps, following the curated links (steps without a link are placed after those that make their inputs):

(1) Myeloperoxidase (MPO) produces hypochlorous acid (HOCl)
Inputs: H+ + Cl- + H2O2
Outputs: H2O + HOCl
Compartment: phagocytic vesicle lumen
Enzyme or catalyst: MPO:ferriheme, peroxidase activity (active unit: MPO dimer) (EC 1.11.1.7)
Phagosomal myeloperoxidase (MPO) is an important heme enzyme released by activated leukocytes (Klebanoff SJ & Rosen H 1978; Austin GE et al. 1994; Klebanoff S 2013). MPO protein has little bactericidal effect per se, but the enzyme-generated products are chemical oxidants that have potent antibacterial, antiviral, and antifungal properties (Pattison DI et al. 2012). Ferric MPO enzyme cycles through redox intermediates that undergo a complex array of reactions. Initial oxidation of the resting iron (III) form of the enzyme by hydrogen peroxide gives rise to a primary catalytic complex, known as Compound I (Winterbourn CC et al 2006; Davies MJ 2011; Pattison DI et al. 2012). Compound I can then undergo either two electron reduction with halide or pseudo-halide ions to form hypohalous acids (HOX where X = Cl, Br, SCN) or undergo two successive one-electron reductions, via Compound II, with consequent radical formation (the peroxidase cycle) (Winterbourn CC et al 2006; Davies MJ 2011). Due to the high reduction potentials of the Compound I and II, MPO can oxidize a variety of substrates. Chloride ion is one of the physiological substrate of MPO. Cl- undergoes a two-electron oxidation to form hypochlorous acid (HOCl) (Winterbourn CC et al 2006; Davies MJ 2001; Pattison DI et al. 2012). Studies using specific probes or biomarkers such as 3-chlorotyrosine showed that MPO reacts with H2O2 and chloride present in the phagosome to produce HOCl, and that the HOCl reacts with ingested bacteria (Jiang Q et al. 1997; Palazzolo AM et al. 2005; Kenmoku S et al. 2007; Chapman AL et al. 2002; Albrett AM et al. 2018; Degrossoli A et al. 2018). Furthermore, rapid killing of numerous organisms by isolated neutrophils has been shown to require MPO (Klebanoff SJ et al. 2013; Green JN et al. 2017). HOCl reacts readily with a range of biological molecules to form potently microbicidal products such as chloramines (Green JN et al. 2017). HOCl reacts with ROS forming toxic hydroxyl radical and singlet oxygen, however the specific role of HOCl in the microbial killing remains unclear. Modelling studies indicated that phagosomal proteins could scavenge much of the HOCl before it reaches the microbe thus limiting its ability to kill (Winterbourn CC et al. 2006).
Where:
  HOCl = hypochlorous acid
  MPO:ferriheme = complex of MPO dimer, 2 ferriheme
  MPO dimer = complex of 2 MPO (165-278), 2 MPO (279-745)
  ferriheme = ferriheme b(1-)
References, PMID: 17074761, 29055823, 15865436, 11733505, 7866270, 30135208, 17506554, 22348603, 29506649, 9348429, 10766826, 21297906, 23066164, 225142
Follows, from another pathway: NOX2 generates superoxide anion from oxygen (in ROS and RNS production in phagocytes)
Next: step 7, step 2, step 5

(2) Hypochlorous acid and nitrite react to nitryl chloride (NO2Cl)
Inputs: H+ + HOCl + NO2-
Outputs: H2O + NO2Cl
Compartment: phagocytic vesicle lumen
Nitrated and chlorinated proteins were found in bacteria phagocytosed by polymorphonuclear cells, suggesting a host–defense mechanism mediated by reactive nitrogen and chlorine species (Evans TJ et al. 1996; Hazen SL et al. 1996). Hypochlorous acid (HOCl) was shown to react with nitrite NO2(-) to form nitryl chloride (NO2Cl) (Eiserich JP et al. 1996). NO2Cl formation by activated human neutrophils in the presence of added NO2(-) has been also demonstrated (Eiserich JP et al. 1998). The addition of HOCl to isolated DNA or cells in the presence of NO2(-) results in increased cytosine chlorination and DNA oxidation compared with DNA or cells in the absence ofadded NO2(-) (Whiteman M et aal. 1999; Spencer JP et al. 2000). NO2Cl was also capable of nitrating, chlorinating, and dimerizing phenolic compounds such as tyrosine (Jacob JS et al. 1996; Eiserich JP et al. 1996, 1998). These studies have emphasized the potential toxic effects of nitrite and HOCl-reaction products. However, NO2(-) has also been reported to inhibit the antimicrobial activity of HOCl and MPO (van Dalen CJ et al. 2000;Marcinkiewicz J et al. 2000).
Where:
  NO2- = nitrite
  NO2Cl = nitryl chloride
References, PMID: 9450756, 10198253, 10832065, 8702599, 8790368, 8798498, 10939618, 8702710, 8823292, 10766781
Next: step 9

(3) Myeloperoxidase (MPO) binds to the bacterial cell surface
Inputs: MPO:ferriheme [phagocytic vesicle lumen] + Cell surface [plasma membrane]
Outputs: MPO:ferriheme:bacterial cell surface [phagocytic vesicle lumen]
Association of MPO with the surfaces of ingested bacteria has been observed microscopically (Selvaraj RJ et al. 1978). This could be a way of directing HOCl for effective killing (Klebanoff SJ et al. 1999). MPO has been shown to bind to the surface of a number of species (Miyasaki KT et al. 1987). However, even with MPO binding, most of the H2O2 would react with unbound MPO.
Where:
  MPO:ferriheme:bacterial cell surface = complex of MPO:ferriheme, Cell surface
References, PMID: 206633, 10519157, 17074761, 3032796

(4) Membrane-bound myeloperoxidase (MPO) produces hypochlorous acid (HOCl)
Inputs: H+ + Cl- + H2O2
Outputs: H2O + HOCl
Compartment: phagocytic vesicle lumen
Enzyme or catalyst: MPO:ferriheme:bacterial cell surface, peroxidase activity (active unit: MPO:ferriheme) (EC 1.11.1.7)
Granule-derived cationic MPO protein can attach to negatively charged proteins and membrane epitopes of ingested bacteria (Selvaraj RJ et al. 1978; Miyasaki KT et al. 1987). This could be a way of directing HOCl for effective killing (Klebanoff SJ et al. 1999).
MPO is a heme enzyme that uses hydrogen peroxide to oxidize chloride to hypochlorous acid. MPO reacts with hydrogen peroxide, which is produced by stimulated neutrophils, to form the redox intermediate compound I (Winterbourn CC et al 2006; Davies MJ 2011; Pattison DI et al. 2012). Compound I is strongly oxidizing and reacts with a variety of substrates such as halide and pseudo-halide ions to produce hypohalous acids (HOX where X = Cl, Br, SCN). Its main physiological substrate is assumed to be chloride, which undergoes a two-electron oxidation to form hypochlorous acid (HOCl) (Winterbourn CC et al 2006; Davies MJ 2001; Pattison DI et al. 2012).
References, PMID: 17074761, 206633, 10519157, 3032796, 22348603, 10766826, 7866270, 21297906, 225142
Next: step 7, step 11, step 5, step 9

(5) Hypochlorous acid (HOCL) reacts with Lys residue to form Lys-monochloramine
Inputs: HOCl + peptidyl-lysine
Outputs: H2O + Peptidyl-Lys-NHCl
Compartment: phagocytic vesicle lumen
Myeloperoxidase (MPO)-produced hypochlorous acid (HOCl) reacts with N-terminal amino acids and lysine (Lys) residues of proteins contained within phagosomes to form protein chloramines and dichloramines (Chapman ALP et al. 2002; Green JN et al. 2017). These species decompose to yield chlorimines, aldehydes, and the inorganic gases ammonia monochloramine (NH2Cl) and ammonia dichloramine (NHCl2) (Hazen S et al. 1998; Coker MS et al. 2008; Green JN et al. 2017). Cytotoxic NH2Cl and NHCl2 may contribute to killing of ingested bacteria (Coker MS et al. 2008; Green JN et al. 2017).
References, PMID: 29055823, 9478947, 14661089, 11733505, 19548354
Next: step 6

(6) Hypochlorous acid (HOCL) reacts with Lys-monochloramine
Inputs: HOCl + Peptidyl-Lys-NHCl
Outputs: H2O + Peptidyl-Lys-NCl2
Compartment: phagocytic vesicle lumen
In the phagosome, hypochlorous acid (HOCl) reacts with N-terminal amino acids and lysine (Lys) residues of proteins to form protein chloramines and dichloramines (Chapman ALP et al. 2002; Green JN et al. 2017). These species decompose to yield chlorimines, aldehydes, and the inorganic gases ammonia monochloramine (NH2Cl) and ammonia dichloramine (NHCl2) (Hazen S et al. 1998; Coker MS et al. 2008; Green JN et al. 2017). Cytotoxic NH2Cl and NHCl2 may contribute to killing of ingested bacteria (Coker MS et al. 2008; Green JN et al. 2017).
References, PMID: 29055823, 9478947, 14661089, 11733505, 19548354

(7) Hypochlorous acid (HOCL) oxidizes Cys residues to form Cys-sulfenyl chloride
Inputs: HOCl + Peptidyl-Cys-SH
Outputs: H2O + Peptidyl-Cys-SCl
Compartment: phagocytic vesicle lumen
Hypochlorous acid (HOCl) is a powerful oxidant generated from H2O2 and Cl- by the heme enzyme myeloperoxidase (MPO), which is released from activated leukocytes. HOCl leads to chlorination of thiol-containing cysteine (Cys) residues forming Cys-sulfenyl chloride (Cys-SCl) intermediate and then Cys-sulfenic acid (Cys-SOH), which can either form a disulfide with an adjacent thiol or be further oxidized by HOCl to generate Cys- sulfinic and Cys-sulfonic acids sequentially (Peskin AV & Winterbourn CC 2001; Hawkins CL et al. 2003; Paulsen CE & Carroll KS 2013; Winterbourn CC & Kettle AJ 2013). Disulfides function as redox switches to control protein activity and protect thiol groups against overoxidation to Cys-sulfinic and -sulfonic acids.
References, PMID: 22881869, 14661089, 11182528, 23514336
Next: step 8

(8) Cys-sulfenyl chloride is converted to Cys-sulfenic acid
Inputs: H2O + Peptidyl-Cys-SCl
Outputs: H+ + Peptidyl-Cys-SOH + Cl-
Compartment: phagocytic vesicle lumen
Thiol-containing cysteine (Cys) residues are reactive with species of the oxidative burst. Hypochlorous acid (HOCl) leads to chlorination of Cys residues forming Cys-sulfenic acid (Cys-SOH) intermediates, which can either form a disulfide with an adjacent thiol or be further oxidized by HOCl to generate Cys- sulfinic and Cys-sulfonic acids sequentially (Peskin AV & Winterbourn CC 2001; Hawkins CL et al. 2003; Paulsen CE & Carroll KS 2013; Winterbourn CC & Kettle AJ 2013). Disulfides function as redox switches to control protein activity and protect thiol groups against overoxidation to Cys-sulfinic and -sulfonic acids (Paulsen CE & Carroll KS 2013).
References, PMID: 22881869, 14661089, 11182528, 23514336

(9) Chloride ion and N-acyl group react to chloramide
Inputs: HOCl, NO2Cl [phagocytic vesicle lumen] + peptidoglycan-NHAc [peptidoglycan-based cell wall]
Outputs: H2O [phagocytic vesicle lumen] + peptidoglycan-chloramide [peptidoglycan-based cell wall]
UV-visible (220-340 nm) and EPR spectroscopy monitoring of reaction of HOCl/ClO- with amides, sugars, polysaccharides, and hyaluronic acid indicate that HOCl/ClO- reacts preferentially with N-acetyl groups (Hawkins CL & Davies MJ 1998; Rees MD et al. 2003). This reaction is believed to give rise to transient chloramide (R-NCl-C(O)-R') species, which decompose rapidly to give radicals. A polymer fragmentation is thought to involve one-electron reduction of the chloramides to yield polymer-derived amidyl radicals, which subsequently undergo intramolecular hydrogen atom abstraction reactions to give carbon-centered radicals (Hawkins CL & Davies MJ 1998; Rees MD et al. 2003). The latter undergo fragmentation reactions in a site-specific manner.
The basic structure of bacterial peptidoglycan (PGN) contains a carbohydrate backbone of alternating units of N-acetylglucosamine (GlcNAc) and N-acetylmuramic acid (MurNAc), which can be a target for HOCl -mediated oxidation (van Heijenoort J et al. 2001; Davies MJ 2011).
Where:
  HOCl, NO2Cl = any of HOCl, NO2Cl
  peptidoglycan-NHAc = any of GlcNAc(1-->4)MurNAc:L-Ala-gamma-D-Glu-L-Lys-(D-Ala)2, GlcNAc-(1-->4)-MurNAc-L-Ala-gamma-D-Glu-N(6)-(beta-D-Asp)-L-Lys-(D-Ala)
  peptidoglycan-chloramide = any of GlcNAc(1-->4)MurNAc:L-Ala-gamma-D-Glu-L-Lys-(D-Ala)2, GlcNAc-(1-->4)-MurNAc-L-Ala-gamma-D-Glu-N(6)-(beta-D-Asp)-L-Lys-(D-Ala)
References, PMID: 9450756, 11320055, 14599211, 9641257, 21297906

(10) HOCl-induced glycosaminoglycan fragmentation
Inputs: peptidoglycan-chloramide
Outputs: betaGlcNAc + MurNAc:Peptide
Compartment: peptidoglycan-based cell wall
Positive regulators: Fe2+ [phagocytic vesicle lumen]
UV-visible (220-340 nm) and EPR spectroscopy monitoring of reaction of hypochlorite HOCl/ClO- with amides, sugars, polysaccharides, and hyaluronic acid that HOCl/ClO- reacts preferentially with N-acetyl groups (Hawkins CL & Davies MJ 1998; Rees MD et al. 2003). This reaction is believed to give rise to transient chloramide (R-NCl-C(O)-R') species, which decompose rapidly to give radicals. A polymer fragmentation is thought to involve one-electron reduction of the chloramides to yield polymer-derived amidyl radicals, which subsequently undergo intramolecular hydrogen atom abstraction reactions to give carbon-centred radicals (Hawkins CL & Davies MJ 1998; Rees MD et al. 2003). The latter undergo fragmentation reactions in a site-specific manner.
The basic structure of bacterial peptidoglycan (PGN) contains a carbohydrate backbone of alternating units of N-acetylglucosamine (GlcNAc) and N-acetylmuramic acid (MurNAc), which can be a target for HOCl -mediated oxidation (van Heijenoort J et al. 2001; Davies MJ 2011).
Where:
  betaGlcNAc = N-acetyl-beta-D-glucosamine
  MurNAc:Peptide = complex of MurNAc, Peptide
  MurNAc = N-acetyl-D-muramic acid
References, PMID: 15078224, 11320055, 14599211, 9641257, 21297906

(11) Hypochlorous acid (HOCl) reacts with unsaturated lipid to form lipid chlorohydrins
Inputs: HOCl, NO2Cl [phagocytic vesicle lumen] + Unsaturated lipid [plasma membrane]
Outputs: H2O [phagocytic vesicle lumen] + Lipid-Cl [plasma membrane]
HOCl reacts with the double bonds of unsaturated lipids and cholesterol to give chlorohydrins (RCH(Cl)-CH(OH)R'). Chlorohydrins, if formed in cell membranes, could cause disruption to membrane structure, since they are more polar than the parent fatty acids (Winterbourn CC et al. 1992; van den Berg JJ et al 1993).
References, PMID: 1321589, 8263423

(12) Lactoperoxidase (LPO) produces OSCN-
Inputs: H2O2 + SCN(-)
Outputs: OSCN- + H2O
Compartment: extracellular region
Enzyme or catalyst: LPO:ferriheme, peroxidase activity (EC 1.11.1.7)
Lactoperoxidase (LPO, also known as salivary peroxidase SPO) is a member of heme-containing peroxidase (XPO) family (Furtmüller PG et al. 2006). LPO has been identified as an antimicrobial agent within exocrine gland secretions such as milk, saliva, and tears through the oxidation of thiocyanate ion (SCN-) by hydrogen peroxide (H2O2) to yield the intermediary oxidation product hypothiocyanite ion (OSCN-), which possesses broad-spectrum of antimicrobial activity (Pruitt KM et al. 1988; Thomas EL et al. 1994; Shin K et al. 2000; Wijkstrom-Frei C et al. 2003; Tahboub YR et al. 2005; Ihalin R et al. 2006; Ashby MT 2008; Welk A et al. 2009, 2011; Bafort F et al. 2014). (OSCN-) oxidises sulphydryls of essential proteins of a microorganism, resulting in an alteration in its cellular functions (Hoogendoorn H et al. 1977; Thomas EL & Aune TM 1978; Mickelson MN 1979; Hawkins CL 2009). Functional alterations of microorganisms cause their growth inhibition and/or death. Structural studies showed that mammalian LPO functions as a monomeric single polypeptide chain which is linked to heme in the catalytic site (Singh AK et al. 2008; Sharma S et al. 2013). The dual oxidases DUOX1 and DUOX2 are the H2O2-producing isoforms of the NADPH oxidase family found in epithelial cells are thought to support LPO-mediated killing of invading pathogens (Forteza R et al. 2005; Fischer H 2009). In healthy individuals, (SCN-) is thought to originate primarily from the diet.
All the members of XPO family catalyze a similar multi-step reaction by oxidizing the heme iron in the catalitic site from Fe(III) to Fe(IV)=O and a porphyrin or aromatic side chain to a cationic radical (Furtmüller PG et al. 2006; Davies MJ et al. 2008; Gumiero A et al. 2011; Bafort F et al. 2014). The classic peroxidases catalytic cycle begins in the presence of H2O2 which reacts rapidly and reversibly with the native state of peroxidases (enzyme:Fe(III) state). Two electrons transfer from the native enzyme:Fe(III) to H2O2 generates a ferryl pi-cation-radical (E-Fe(IV)=O.+pi) intermediate named Compound I and reduces H2O2 into water. In the presence of a halogen (Cl-, Br-, or I-) or a pseudohalogen (SCN-), Compound I is reduced back to its native enzymatic form through a two-electron transfer while the (pseudo)halogen is oxidized into a hypo(pseudo)halide. Hypo(pseudo)halides are powerful oxidants with antimicrobial activity. Alternatively, Compound I is also capable of oxidizing multiple organic and inorganic molecules (AH2) by two successive sequential one-electron-transitions generating their corresponding radicals (.AH) and the peroxidase intermediate Compound II (enzyme:Fe(IV)=O) and the native enzyme:Fe(III), respectively (Furtmüller PG et al. 2006; Zederbauer M et al. 2007; Davies MJ et al. 2008; Gumiero A et al. 2011; Bafort F et al. 2014).
The Reactome event describes the halogenation cycle where LPO-derived Compound I catalyzes the oxidation of thiocyanate ion (SCN-) to hypothiocyanite ion (OSCN-).
Where:
  SCN(-) = thiocyanate
  OSCN- = hypothiocyanous acid
  LPO:ferriheme = complex of ferriheme, LPO
References, PMID: 18809743, 24049667, 18191143, 16111647, 21062738, 25309750, 352945, 8120219, 396883, 19589149, 3349029, 19358684, 15677770, 348097, 15894800, 18331199, 12626341, 21621190, 16288970, 10715594, 265188, 19905977, 17534531
Follows, from another pathway: DUOX1 reduces O2 to H2O2 (in Thyroxine biosynthesis)
Next: step 13

(13) OSCN- reacts with Cys residues
Inputs: OSCN- + Peptidyl-Cys-SH
Outputs: H2O + Peptidyl-Cys-SSCN
Compartment: extracellular region
The reaction of hypothiocyanite (OSCN(-)) with cysteine-derived sulfhydryl groups produces sulfenyl thiocyanates (Cys-S-SCN) which in turn may form disulfides or sulfenic acids (Cys-SOH) that can then be repaired through enzymatic mechanisms (Skaff O et al. 2009; Nagy P et al. 2009; Trujillo M et a. 2015). OSCN(-) is produced by two-electron oxidation of thiocyanate (SCN(-)) in the presence of hydrogen peroxide (H2O2) (Furtmüller PG et al. 2006; Ashby MT 2008). SCN(-) oxidation is catalyzed by defensive human peroxidases, myeloperoxidase (MPO) and lactoperoxidase (LPO), occurring in human secretory mucosa, including the oral cavity, airway, and alimentary tract (Ihalin R et al. 2006; Furtmüller PG et al. 2006; Ashby MT 2008). The OSCN(-) is the conjugate base of hypothiocyanous acid (HOSCN). Both OSCN(-) and HOSCN are potent antimicrobial species that kill invading pathogens. OSCN(-)/HOSCN are thought to oxidize sulphydryls of essential proteins of a microorganism, resulting in an alteration in its cellular functions and thus regulating resident and transient flora in human secretory mucosa as part of innate immunity (Hoogendoorn H et al. 1977; Thomas EL & Aune TM 1978; Mickelson MN 1979; Hawkins CL 2009). OSCN(-)/HOSCN have been viewed as mild oxidants, which are better tolerated by host tissue (Chandler JD et al.2013; Chandler JD & Day BJ 2012). However, HOSCN may target specific thiol-containing cellular proteins resulting n the initiation of significant cellular damage (Barrett TJ & Hawkins CL 2012).
References, PMID: 18809743, 25564094, 19492988, 16111647, 19821602, 22053976, 352945, 396883, 22968041, 16288970, 26329537, 265188, 19905977

(14) Myeloperoxidase (MPO) catalyzes oxidation of nitrite to nitrogen dioxide
Inputs: 2 H+ + 2 NO2- + H2O2
Outputs: 2 H2O + 2 NO2
Compartment: phagocytic vesicle lumen
Enzyme or catalyst: MPO:ferriheme, peroxidase activity (active unit: MPO dimer) (EC 1.11.1.7)
Nitrite (NO2-) is the primary metabolic end product of nitric oxide (NO) that is produced by a wide variety of cell types by nitric oxide synthases (Knowles RG & Moncada S 1994). During inflammatory processes activated polymorphonuclear leukocytes are capable of converting physiological levels of nitrite (NO2-) into nitrogen dioxide (NO2) through the catalytic action of myeloperoxidase (MPO) (Van der Vliet A et al. 1997; Eiserich JP et al 1998; Burner U et al. 2000). Competition studies have demonstrated that MPO-dependent NO2- oxidation occurs in the presence of alternative anionic substrates (e.g. Cl-, Br, SCNT) suggesting that nitrite itself is a physiological substrate of mammalian peroxidase (Van der Vliet A et al. 1997). Nitrogen dioxide (NO2) can contribute to nitration of aromatic substrates such as tyrosine residue and 4-hydroxyphenyl acetic acid (HPA) during inflammatory processes (Sampson JB et al. 1998, Van der Vliet A et al. 1997; Eiserich JP et al 1998).
In the presence of hydrogen peroxide (H2O2) MPO can catalyze both one- and two-electron oxidations (Davies MJ 2011). Generally, ferric or native MPO reacts with H2O2 forming intemediate compound I (MPO-I). This redox intermediate is known to oxidize halides via a single two-electron reaction to produce the respective hypohalous acids and regenerate the native enzyme. Alternatively, stepwise reduction of compound I by two donor-derived electrons produces compound II (MPO-II) and subsequently the resting ferric state. Mechanistic studies have demonstrated that nitrite acts as an electron donor and reacts with compounds I to yield nitrogen dioxide (NO2) and compaund II. Subsequently, an additional nitrite molecule reduces compound II by one electron to regenerate a native state of MPO and to produce a second NO2 molecule (Burner U et al. 2000; Cape JC & Hurst JK 2009).
Where:
  NO2 = nitrogen dioxide
References, PMID: 9450756, 9065416, 9705211, 7510950, 21297906, 19402211, 10777476

Members (2): LPO, MPO